AhR in breast cancer and the role of dietary compounds
Aryl Hydrocarbon Receptor Diet and Breast Cancer Risk. Micah G. Donovan, et al. Yale J Biol Med. 2018 Jun;91(2):105-127. PMC6020732, F2

AhR in breast cancer and the role of dietary compounds. High levels of AhR induce malignant transformation in HMEC cells characterized by EMT, increased growth rates, abrogated cell cycle control, and increased migration and invasive potential. Exposure to exogenous AhR agonists such as halogenated aromatic hydrocarbons (HAH), polycyclic aromatic hydrocarbons (PAH), and other dioxin-like compounds (DLC) leads to activation of AhR in the mammary gland. The endogenous AhR agonist kynurenine is produced through metabolism of tryptophan by tryptophan-2,3-dioxygenase (TDO)2, which can be upregulated in the tumor stroma and intratumorally in TNBC; or Indoleamine 2,3-dioxygenase (IDO), which is induced in stromal cells by cancer cell upregulation of COX-II. Activated AhR induces expression of many key genes in BC including 1) COX-2, which enhances invasive capacity and metastatic potential of mammary tumors and may cause sustained hyperactivation of AhR through positive feedback by upregulating IDO in stromal cells leading to kynurenine accumulation; 2) CYP1B1, which metabolizes estradiol (E2) to the mutagenic 4OH-Estradiol metabolite; and 3) SLUG, a transcription factor largely involved in EMT. The activated AhR also mediates epigenetic silencing of BRCA1, which would otherwise function to maintain genomic stability through the stable homologous recombination pathway. Closed arrowheads represent stimulus. Blunted lines represent inhibition.

Possible Homo sapiens genes, matched automatically to the figure's text: TDO2, BRCA1, PAH, AHR, CYP1B1, MT-CO2
